Relations of Homo sapiens KRT18P31 in Comparative Toxicogenomics Database, through Pathway Commons

KRT18P31 is affected by chloropicrin [PMID 26352163, 28476498]; isobutanol [PMID 29432896]; temozolomide [PMID 31758290].